RBM25: innate immunity interactions
Curated in InnateDB. Organism: Homo sapiens.

- RBM25 interacts with ELAVL1 (physical association; RBM25 rna). anti bait coimmunoprecipitation, epithelial cell, cervical cancer cell line, PMID 19322201